Pathway: L-arabinose degradation via L-arabinitol
Organism: Saccharomyces cerevisiae (strain ATCC 204508 / S288c) (Baker's yeast)

Class: Carbohydrate degradation

Sub-pathway: D-xylulose 5-phosphate from L-arabinose (fungal route)
Step 4 of 5: D-xylulose reductase, gene XYL2 (YLR070C), UniProt Q07993, EC 1.1.1.9
  xylitol + NAD(+) = D-xylulose + NADH + H(+) [RHEA:20433] PMID:10486580
  Cofactors: Zn(2+)
